Automatic matches of the figure's words to Homo sapiens gene names (unchecked): ERVK-8, ERVK-10, ERVK-9, ERVK-21, ERVK-18, ERVK-25, ERVK-24, ERVK-19, A2M, IGHA2, HSPA5, PIK3CA, PIK3CB, PIK3CD, PIK3CG, PIK3R3, PIK3R4, PIK3R5, PIK3R6, PIK3R1, PIK3R2, CCN2

Caption: Proposed pathway for HG-induced α2M*/csGRP78 mediated profibrotic signaling in MCs. HG leads to increased synthesis (likely by HG-responsive transcription factors, but this has yet to be elucidated as indicated by “?” in the figure) and activation of α2M as well as translocation to the cell surface of its receptor GRP78. Interaction between α2M*/csGRP78 leads to activation of Akt and downstream synthesis of profibrotic cytokines and extracellular matrix proteins.
Paper: Activated Alpha 2-Macroglobulin Is a Novel Mediator of Mesangial Cell Profibrotic Signaling in Diabetic Kidney Disease. Jackie Trink, et al. Biomedicines. 2021 Sep;9(9):1112. PMC8471248, F8
Pathway figure: Activated Alpha 2-Macroglobulin Is a Novel Mediator of Mesangial Cell Profibrotic Signaling in Diabetic Kidney Disease
